Ratushny2012_ASSURE_II (BioModels BIOMD0000000421)

Organism: Saccharomyces cerevisiae
Publication: PMID 22531117
Annotated as: GO:0006355

This model is from the article:
Asymmetric positive feedback loops reliably control biological responses
Alexander V Ratushny, Ramsey A Saleem, Katherine Sitko, Stephen A Ramsey & John D Aitchison Mol Syst Biol. 2012 Apr 24;8:577. 22531117 ,
Abstract:
Positive feedback is a common mechanism enabling biological systems to respond to stimuli in a switch-like manner. Such systems are often characterized by the requisite formation of a heterodimer where only one of the pair is subject to feedback. This ASymmetric Self-UpREgulation (ASSURE) motif is central to many biological systems, including cholesterol homeostasis (LXRα/RXRα), adipocyte differentiation (PPARγ/RXRα), development and differentiation (RAR/RXR), myogenesis (MyoD/E12) and cellular antiviral defense (IRF3/IRF7). To understand why this motif is so prevalent, we examined its properties in an evolutionarily conserved transcriptional regulatory network in yeast (Oaf1p/Pip2p). We demonstrate that the asymmetry in positive feedback confers a competitive advantage and allows the system to robustly increase its responsiveness while precisely tuning the response to a consistent level in the presence of varying stimuli. This study reveals evolutionary advantages for the ASSURE motif, and mechanisms for control, that are relevant to pharmacologic intervention and synthetic biology applications.

Compartments: univ (size 1) GO:0005623

Species
- P1: initial 10; GO:0003675
- Target: initial 10

Reactions
1. ___r1: (nothing) => P1
   rate = ks * (k0 + (dsp1p2kd / ka)^h) / (1 + (dsp1p2kd / ka)^h)
2. ___r2: P1 => (nothing)
   rate = __RATE__ * P1
   with __RATE__ = 0.1
3. ___r3: (nothing) => Target
   rate = ks * (k0 + (dsp1p2kd / ka)^h) / (1 + (dsp1p2kd / ka)^h)
4. ___r4: Target => (nothing)
   rate = __RATE__ * Target
   with __RATE__ = 0.1

Rules and equations
- dsp1ksp = Ksp / 2 * (1 + (s + P1 * univ) / Ksp - ((1 + (s + P1 * univ) / Ksp)^2 - 4 * s * P1 * univ / Ksp^2)^0.5)
- dsp1p2kd = Kd / 2 * (1 + (dsp1ksp + P2) / Kd - ((1 + (dsp1ksp + P2) / Kd)^2 - 4 * dsp1ksp * P2 / Kd^2)^0.5)

Parameters
Kd = 1e-05; Ksp = 0.001; P2 = 40; h = 2; k0 = 0.1; ka = 40; ks = 10; ku = 0.1; s = 1000